MNXR187442: reaction in the MetaNetX namespace

Reaction: NADP(+) + an IM-2 type gamma-butyrolactone = NADPH + an A-factor type gamma-butyrolactone
Not balanced or not checked.
EC numbers: 1.1.1.eb

The same reaction in each source database:
- MetaCyc RXN-18656: an IM-2 type gamma-butyrolactone + NADP+ <= an A-factor type gamma-butyrolactone + NADPH + H+
- ModelSEED rxn47437: NADP + IM-2-type-lactones = NADPH + H+ + A-factor-type-lactones
